Compound: Sphagnum acid
KEGG compound C10496

[Properties]
* Formula: C11H10O5
* Exact mass: 222.0528
* Mol weight: 222.19

[Cross-references]
* CAS: 57100-28-4
* PubChem: 12679
* ChEBI: 9220
* KNApSAcK: C00002779
* J-GLOBAL: J638.848E
